MNXR140568: reaction in the MetaNetX namespace

Reaction: atromentin + 2 diphosphate + H(+) + 2 AMP = 2 3-(4-hydroxyphenyl)pyruvate + 2 ATP
Mass and charge balanced.
Compounds:
- atromentin (MNXM102904; chebi:149642), C18H11O6, charge -1, SMILES O=C1C(O)=C(C2=CC=C(O)C=C2)C(=O)C([O-])=C1C1=CC=C(O)C=C1
- diphosphate (MNXM11; chebi:33019), HO7P2, charge -3, SMILES [H]OP(=O)([O-])OP(=O)([O-])[O-]
- H(+) (MNXM1; mnx:PROTON), H, charge 1, SMILES [H+]
- AMP (MNXM728294; chebi:456215), C10H12N5O7P, charge -2, SMILES NC1=NC=NC2=C1N=CN2[C@@H]1O[C@H](COP(=O)([O-])[O-])[C@@H](O)[C@H]1O
- 3-(4-hydroxyphenyl)pyruvate (MNXM153; chebi:36242), C9H7O4, charge -1, SMILES O=C([O-])C(=O)CC1=CC=C(O)C=C1
- ATP (MNXM3; chebi:30616), C10H12N5O13P3, charge -4, SMILES NC1=NC=NC2=C1N=CN2[C@@H]1O[C@H](COP(=O)([O-])OP(=O)([O-])OP(=O)([O-])[O-])[C@@H](O)[C@H]1O

The same reaction in each source database:
- MetaCyc RXN-15606: 2 3-(4-hydroxyphenyl)pyruvate + 2 ATP => atromentin + 2 AMP + 2 diphosphate
- Rhea 63968: 2 3-(4-hydroxyphenyl)pyruvate + 2 ATP = atromentin + 2 AMP + 2 diphosphate + H(+)
- ModelSEED rxn45370: 2 ATP + 2 p-hydroxyphenylpyruvate = 2 PPi + 2 AMP + 3 H+ + 2,5-Dihydroxy-3,6-bis(4-hydroxyphenyl)-1,4-benzoquinone
